Candidate Homo sapiens genes, from OCR of the figure and alias matching: DEGS1, YWHAE, TPM3, SMARCAD1, MAPK1, MAPK3, MAPK11, MAPK12, MAPK13, MAPK14, MAPK8, MAPK9, MAPK10, MAK, ALPK3, ELF3, FCER1A, MS4A2, HIF1A, EPAS1, HIF3A, TP53, TP63, TP73, IRAK1, IL17A, TGFB1, TGFB2, TGFB3, PLAU, ZEB1, FZD6, CA6, CYP24A1, FN1

Caption: An integrative analysis of multiomics analyses and prognostic impacts according to immune classes. a Venn diagrams show different genes between the immune class and the non-immune class (left) or the exhausted class and the active immune class (right) affected by at least one of the indicated CNV, DEG, lncRNA, miRNA, protein or SNP events. The KEGG pathway network was constructed using the most significantly enriched pathways (p < 0.05) in the immune class (b), non-immune class (c), and exhausted and active immune subgroups (d). e, f The network of protein–protein interactions was constructed using the key genes in the KEGG pathway network in the immune class and non-immune class. g The Kaplan–Meier survival curves, including all the key nodes within the protein–protein interaction network, showed that 5 mRNAs were significant for predicting patient overall survival in the immune class, non-immune class and exhausted class. h 5 mRNAs expression was evident in 2 validation datasets. *p < 0.05; **p < 0.01; ***p < 0.001
Paper: Identification of an immune classification for cervical cancer and integrative analysis of multiomics data. Xintong Lyu, et al. J Transl Med. 2021;19:200. PMC8111986, F5a
Pathway figure: Identification of an immune classification for cervical cancer and integrative analysis of multiomics data
